Transport systems of one family in the Transporter Classification Database (Viral Fusion Pores).

The rotavirus A membrane fusion protein complex including VP5 and 8, derived by proteolysis of VP4, as well as VP7, VP6 and VP2. VP5, 8 and 7 may play primary roles while VP6 and 2 play secondary roles (Gilbert and Greenberg 1998; Golantsova et al. 2004; Settembre et al. 2011; Elaid et al. 2014). These proteins from different viral strains may be very divergent in sequence.
  Example: Fusion complex of rotavirus A VP4 (776 aas; P12473) cleaved to VP5 (486 aas; Q88301) and VP8 (247 aas; Q86512) VP7 (326 aas; 2 N-terminal TMSs; Q8AZ15) VP6 (397 aas; M1KB04) VP2 (894 aas; M1KTL8) [Viruses]
  Substrates: molecule
  Proteins: P12473 - Outer capsid protein VP4 - Rotavirus A (strain RVA/Monkey/United States/RRV/1975/G3P5B[3]) (RV-A) - Virion; Q88301 - VP5 protein - Human rotavirus A; Q86512 - Outer capsid protein VP4 - Rotavirus sp. - Virion; Q8AZ15 - Capsid protein VP7 - Rotavirus A (isolate Human/India/116E/1986 G9-P8 - 2 TMS; M1KB04 - Inner capsid protein VP6 - Rotavirus A - Virion; M1KTL8 - Core capsid protein VP2 - Rotavirus A
  Structures: 1KQR, 1KRI, 1SLQ, 2B4H, 2B4I, 2P3I, 2P3J, 2P3K, 3TB0

Major outer capsid protein VP4, partial, of 696 aas and 0 - 2 TMSs. The GCRV-II virus major outer capsid protein VP4 promotes cell apoptosis by VDAC2-mediated calcium pathway facilitation (Zhao et al. 2025).
  Example: VP4 of human rotavirus A
  Protein: URZ88687.1 - major outer capsid protein VP4, partial - Human rotavirus A

Name of this entry: The Rotavirus Pore-forming Membrane Fusion Complex (Rotavirus MFC) Family (TC 1.G.19).